HNRNPA3 (Homo sapiens): relations recorded in Comparative Toxicogenomics Database
Gene-to-gene relations here were derived automatically, often by joining two papers through a shared chemical. They need not mean that one gene acts on the other.

HNRNPA3 has its expression controlled by FGF2 [PMID 37664457].
HNRNPA3 has its state changed by OGA.
HNRNPA3 is affected by (Z)-3-butylidenephthalide [PMID 23770345]; 1-chloro-2,4-dinitrobenzene [PMID 17374397]; 2,2',4,4'-Tetrabromodiphenyl ether [PMID 31675489]; 2,3,7,8-tetrachlorodibenzodioxine [PMID 20106945, 21632981]; 2,4,6-tribromophenol [PMID 31675489]; 2,4-dibromophenyl 2,4,6-tribromophenyl ether [PMID 31675489]; 3',5'-cyclic UMP; 3,3',5,5'-tetrabromobisphenol A [PMID 31675489]; 4,4'-sulfonyldiphenol [PMID 34186270]; 4-(ethoxymethylene)-2-phenyloxazol-5-one [PMID 17374397]; Bisphenol B [PMID 34186270]; Copper [PMID 20971185]; Delta(9)-tetrahydrocannabinol [PMID 29691375]; FR900359 [PMID 37730182]; Resveratrol [PMID 23557933]; aristolochic acid A [PMID 33212167]; benzo[a]pyrene [PMID 19770486, 20106945, 21632981]; benzo[a]pyrene diol epoxide I [PMID 20018196, 26238291]; bisphenol A [PMID 25181051, 29275510, 30903817, 31675489, 34186270]; butan-1-ol [PMID 29432896]; caffeine [PMID 35688186]; cisplatin [PMID 21858171]; cobalt dichloride [PMID 19376846]; cyclosporin A [PMID 25562108]; cytarabine [PMID 21198554].
HNRNPA3 is affected by decabromodiphenyl ether [PMID 31675489]; dicrotophos [PMID 28302478]; doxorubicin [PMID 29803840]; enzyme inhibitor [PMID 23301498]; ethanol [PMID 28986285, 29432896]; ethyl methanesulfonate [PMID 23649840]; eugenol [PMID 17374397]; folic acid [PMID 21867686, 25629700]; formaldehyde [PMID 23649840]; isobutanol [PMID 29432896]; ivermectin [PMID 32959892]; lead(0) [PMID 28903495]; methyl methanesulfonate [PMID 23649840, 26011545]; piroxicam [PMID 21858171]; ribonucleotide; sodium arsenite [PMID 21297353, 29301061, 33939924]; tert-butyl hydroperoxide [PMID 15336504]; testosterone undecanoate [PMID 19074003]; thapsigargin [PMID 22378314]; trichostatin A [PMID 28542535]; urethane [PMID 28818685]; valproic acid [PMID 23179753, 25979313].
HNRNPA3 is in a complex with CAPRIN1.